Pathway: glycogen biosynthesis
Organism: Haemophilus influenzae (strain PittGG)

Class: Glycan biosynthesis

Member: Glycogen synthase, gene glgA (CGSHiGG_00455), UniProt A5UEJ5, EC 2.4.1.21
  [(1->4)-alpha-D-glucosyl](n) + ADP-alpha-D-glucose = [(1->4)-alpha-D-glucosyl](n+1) + ADP + H(+) [RHEA:18189]
  Evidence for the pathway: by sequence model
Member: 1,4-alpha-glucan branching enzyme GlgB, gene glgB (CGSHiGG_00440), UniProt A5UEJ2, EC 2.4.1.18
  Transfers a segment of a (1->4)-alpha-D-glucan chain to a primary hydroxy group in a similar glucan chain.
  Function: Catalyzes the formation of the alpha-1,6-glucosidic linkages in glycogen by scission of a 1,4-alpha-linked oligosaccharide from growing alpha-1,4-glucan chains and the subsequent attachment of the oligosaccharide to the alpha-1,6 position.
  Evidence for the pathway: by sequence model
